Organism: Haemophilus influenzae (strain 86-028NP)

Sub-pathway: D-ribose 5-phosphate from beta-D-ribopyranose
Step 1 of 2: D-ribose pyranase, gene rbsD (NTHI0629), UniProt Q4QN45, EC 5.4.99.62
  beta-D-ribopyranose = beta-D-ribofuranose [RHEA:25432]
  Location: Cytoplasm
  Evidence for the pathway: by sequence model

Pathway: D-ribose degradation (carbohydrate metabolism) in Haemophilus influenzae (strain 86-028NP).
